MYOT (myotilin)
Signalling relations curated in SPIKE. Organism: Homo sapiens.

Member of: Myo (family)
Interacts with: ST7 (Y2H) [PMID 12809483]; LRP12 (Y2H) [PMID 17145710]; FLNC (Y2H) [PMID 11038172, 17145710]; ACTN1 (IP) [PMID 16713569]